IgG4 - Ig lambda 7 immunoglobulin complex, constant regions
Organism: Homo sapiens
Complex Portal accession: CPX-6954
Also called: IgG antibody complex
Assembly: Heterotetramer

Membrane-bound or secreted glycoprotein produced by B lymphocytes. In the recognition phase of humoral immunity, the membrane-bound immunoglobulins serve as receptors which, upon binding of a specific antigen, trigger the clonal expansion and differentiation of B lymphocytes into immunoglobulin-secreting plasma cells. Secreted immunoglobulins (also known as antibodies) mediate the effector phase of humoral immunity, which results in the elimination of bound antigens. IgG occurs predominantly in secreted form and is responsible for longlasting humoral immunity.

Properties: Immunoglobulins consist of two heavy (H) and two light (L) chain subunits. All subunits both contain extracellular constant and variable domains; the variable domains are omitted from this entry as they are unique to each B cell. The antigen binding site is formed by three regions of sequence variability (the complementarity determining regions, or CDRs) of one heavy chain pairing with the three CDRs of its associated light chain. The variable domains are assembled by a process called V-(D)-J rearrangement and can then be subjected to somatic hypermutations which, after exposure to antigen and selection, allow affinity maturation for a particular antigen. Thus, each immunoglobulin has two antigen binding sites with remarkable affinity for a specific antigen.

Gene Ontology: plasma membrane (GO:0005886); adaptive immune response (GO:0002250); antigen binding (GO:0003823); immunoglobulin receptor binding (GO:0034987); IgG immunoglobulin complex (GO:0071735); B cell receptor signaling pathway (GO:0050853); extracellular space (GO:0005615)

Components:
1. IGLC7 (Immunoglobulin lambda constant 7, UniProt A0M8Q6), 2 copies
2. IGHG4 (Immunoglobulin heavy constant gamma 4, UniProt P01861), 2 copies

Reactome: R-HSA-182629
Evidence: biological system reconstruction evidence based on inference from background scientific knowledge used in manual assertion (ECO:0005547)
References: PMID 20176268